Candidate Homo sapiens genes, from OCR of the figure and alias matching: PPCS, PPCDC, PPAT

Caption: Coenzyme A biosynthetic pathway in P. falciparum. ID numbers of individual enzymes in PlasmoDB are also shown. PfPanK, P. falciparum pantothenate kinase; PfPPCS, P. falciparum phosphopantothenoylcysteine synthetase; PfPPCDC P. falciparum phosphopantothenoylcysteine decarboxylase; PfPPAT, P. falciparum phosphopantetheine adenylyltransferase; PfDPCK, P. falciparum dephosphocoenzyme A kinase.
Paper: Dephospho-Coenzyme A Kinase Is an Exploitable Drug Target against Plasmodium falciparum: Identification of Selective Inhibitors by High-Throughput Screening of a Large Chemical Compound Library. Arif Nurkanto, et al. Antimicrob Agents Chemother. 2022 Nov;66(11):e00420-22. PMC9664868, F1
Pathway figure: Dephospho-Coenzyme A Kinase Is an Exploitable Drug Target against Plasmodium falciparum: Identification of Selective Inhibitors by High-Throughput Screening of a Large Chemical Compound Library
